# RAS protein activator-like 1
KEGG ortholog K17632
Symbol: RASAL1

Pathways:
Ras signaling pathway (map04014)

Genes in model organisms:
Homo sapiens (human): RASAL1
Mus musculus (house mouse): Rasal1
Rattus norvegicus (rat): Rasal1
Danio rerio (zebrafish): rasal1a

Cross-references:
GO: 0005096

References:
Allen M et al. Restricted tissue expression pattern of a novel human rasGAP-related gene and its murine ortholog. Gene 218:17-25 (1998) PMID:9751798
Kupzig S et al. Studying the spatial and temporal regulation of Ras GTPase-activating proteins. Methods Enzymol 407:64-82 (2006) doi:10.1016/S0076-6879(05)07007-2
